# Decylubiquinone
KEGG compound C15494
Also called: 6-Decylubiquinone; 2,3-Dimethoxy-5-methyl-6-decyl-1,4-benzoquinone

[Properties]
* Formula: C19H30O4
* Exact mass: 322.2144
* Mol weight: 322.44

[Reactions]
* 2 Thiosulfate + Decylubiquinone <=> Tetrathionate + Decylubiquinol (R07177, EC 1.8.5.2)

[Cross-references]
* CAS: 55486-00-5
* PubChem: 17396486
* PDB-CCD: DCQ[PDBj]
* NIKKAJI: J668.940J
